A drug

## Properties
Formula: C5355H8130N1360O1515S15
Exact mass: 116209.6749
Mol weight: 116281.03

## Efficacy
Antifibrotic

## Targets
APCS (SAP)

Name of this drug: Zinpentraxin alfa (USAN/INN)
KEGG drug D12402

## Classification
Target-based classification of drugs > Not elsewhere classified > Genetic information processing > Chaperone and folding catalyst > APCS (SAP)

## Comment
Treatment of idopathic pulmonary fibrosis and myelofibrosis

## Cross-references
CAS: 1387453-03-3
PubChem: 497620815
